MNXR152011: UDPglucose:trans-2-hydroxycinnamate O-beta-D-glucosyltransferase

Reaction: UDP + trans-beta-D-glucosyl-2-hydroxycinnamate = UDP-alpha-D-glucose + 2-Coumarate
Not balanced or not checked.
Compounds:
- UDP (MNXM1102128; chebi:58223), C9H11N2O12P2, charge -3, SMILES O=C1C=CN([C@@H]2O[C@H](COP(=O)([O-])OP(=O)([O-])[O-])[C@@H](O)[C@H]2O)C(=O)N1
- trans-beta-D-glucosyl-2-hydroxycinnamate (MNXM1369031; chebi:58181), C15H17O8, charge -1, SMILES O=C([O-])/C=C/C1=C(O[C@@H]2O[C@H](CO)[C@@H](O)[C@H](O)[C@H]2O)C=CC=C1
- UDP-alpha-D-glucose (MNXM1364019; chebi:58885), C15H22N2O17P2, charge -2, SMILES O=C1C=CN([C@@H]2O[C@H](COP(=O)([O-])OP(=O)([O-])O[C@H]3O[C@H](CO)[C@@H](O)[C@H](O)[C@H]3O)[C@@H](O)[C@H]2O)C(=O)N1
- 2-Coumarate (MNXM728160; seedM:cpd02232)

The same reaction in each source database:
- ModelSEED rxn13978 (UDPglucose:trans-2-hydroxycinnamate O-beta-D-glucosyltransferase): UDP-glucose + 2-Coumarate = UDP + beta-D-Glucosyl-2-coumarate
